KCNN3
Organism: Homo sapiens
Protein name: Small conductance calcium-activated potassium channel protein 3

Ligands in cell-cell communication lists:
- Calcium: listed by MetaLinksDB; metabolite activation; score 902